3alpha,7alpha,12alpha-trihydroxy-5beta-cholestan-26-oyl-CoA + H2O = 3alpha,7alpha,12alpha-trihydroxy-5beta-cholestan-26-oate + CoA + H(+)
Rhea reaction RHEA:59936

Participants:
- 3alpha,7alpha,12alpha-trihydroxy-5beta-cholestan-26-oyl-CoA [3α,7α,12α-trihydroxy-5β-cholestan-26-oyl-CoA(4−)]: CHEBI:63001; formula C48H76N7O20P3S, charge -4; SMILES CC(CCC[C@@H](C)[C@H]1CC[C@H]2[C@@H]3[C@H](O)C[C@@H]4C[C@H](O)CC[C@]4(C)[C@H]3C[C@H](O)[C@]12C)C(=O)SCCNC(=O)CCNC(=O)[C@H](O)C(C)(C)COP(=O)([O-])OP(=O)([O-])OC[C@H]1O[C@@H](n2cnc3c(N)ncnc32)[C@H](O)[C@@H]1OP(=O)([O-])[O-]
- H2O [water]: CHEBI:15377; formula H2O, charge 0; SMILES O
- 3alpha,7alpha,12alpha-trihydroxy-5beta-cholestan-26-oate [3α,7α,12α-trihydroxy-5β-cholestan-26-oate(1−)]: CHEBI:85674; formula C27H45O5, charge -1; SMILES CC(CCC[C@@H](C)[C@H]1CC[C@H]2[C@@H]3[C@H](O)C[C@@H]4C[C@H](O)CC[C@]4(C)[C@H]3C[C@H](O)[C@]12C)C(=O)[O-]
- CoA [coenzyme A(4−)]: CHEBI:57287; formula C21H32N7O16P3S, charge -4; SMILES CC(C)(COP(=O)([O-])OP(=O)([O-])OC[C@H]1O[C@@H](n2cnc3c(N)ncnc32)[C@H](O)[C@@H]1OP(=O)([O-])[O-])[C@@H](O)C(=O)NCCC(=O)NCCS
- H(+) [hydron]: CHEBI:15378; formula H, charge 1; SMILES [H+]
Reaction SMILES (left to right): [H][C@@]12C[C@H](O)CC[C@]1(C)[C@@]1([H])C[C@H](O)[C@@]3(C)[C@@]([H])(CC[C@]3([H])[C@]([H])(C)CCCC(C)C(=O)SCCNC(=O)CCNC(=O)[C@H](O)C(C)(C)COP(=O)([O-])OP(=O)([O-])OC[C@H]3O[C@@H](N4C=NC5=C4N=CN=C5N)[C@H](O)[C@@H]3OP(=O)([O-])[O-])[C@]1([H])[C@H](O)C2.[H]O[H]>>[H][C@@]12C[C@H](O)CC[C@]1(C)[C@@]1([H])C[C@H](O)[C@@]3(C)[C@@]([H])(CC[C@]3([H])[C@H](C)CCCC(C)C(=O)[O-])[C@]1([H])[C@H](O)C2.CC(C)(COP(=O)([O-])OP(=O)([O-])OC[C@H]1O[C@@H](N2C=NC3=C2N=CN=C3N)[C@H](O)[C@@H]1OP(=O)([O-])[O-])[C@@H](O)C(=O)NCCC(=O)NCCS.[H+]
Status: approved, chemically balanced.
Gene Ontology function: GO:0016289 acyl-CoA hydrolase activity
Specific form of: an acyl-CoA + H2O = a carboxylate + CoA + H(+) (RHEA:70423)

Enzymes curated in Swiss-Prot (3 proteins, 3 organisms):
- Mus musculus (Mouse): Acot8, Acyl-coenzyme A thioesterase 8 (P58137; physiological direction left-to-right; experimental; PMID:11673457)
- Homo sapiens (Human): ACOT8, Acyl-coenzyme A thioesterase 8 (O14734; physiological direction left-to-right; by similarity)
- Rattus norvegicus (Rat): Acot8, Acyl-coenzyme A thioesterase 8 (Q8VHK0; physiological direction left-to-right; by similarity)

Literature: PMID:11673457
